Fatty acid biosynthesis      (hexadecenoic acid; c16:1) in Acinetobacter baumannii AYE
Subsystem of Curated model of A. baumannii AYE (BioModels MODEL2406250007), a genome-scale metabolic model of Acinetobacter baumannii AYE. It holds 1 reaction and 8 genes.

1. HEXEACP
   Acetyl-ACP + 7 Malonyl-[acyl-carrier protein] + 13 NADPH → 7 Acyl carrier protein + 7 CO2 + Hexadecenoyl-ACP + 13 NADP+  (cytosol)
   Genes: ABAYE_RS07935 or ABAYE_RS08850 or ABAYE_RS11380 or (ABAYE_RS14915 and ABAYE_RS16180 and ABAYE_RS14690 and ABAYE_RS12850 and ABAYE_RS08270)

Genes: ABAYE_RS07935, ABAYE_RS08850, ABAYE_RS11380, ABAYE_RS14915, ABAYE_RS16180, ABAYE_RS14690, ABAYE_RS12850, ABAYE_RS08270